Possible Homo sapiens genes, matched automatically to the figure's text: GNMT, DMGDH, SARDH

Caption: Structure of human cine-N-methyltransferase (GNMT) gene in connection with scheme of sarcosine genesis in biochemical pathway.
Paper: Sarcosine as a Potential Prostate Cancer Biomarker—A Review. Natalia Cernei, et al. Int J Mol Sci. 2013 Jul;14(7):13893-13908. PMC3742224, Figure 3
Pathway figure: Structure of human cine-N-methyltransferase (GNMT) gene in connection with scheme of sarcosine genesis in biochemical pathway
